SynGO synapse annotation of Rtn4
GO-CAM causal activity model. Organism: Rattus norvegicus.
Rationale: Figure 1: Electron micrographs showing RTN4 immunoreactivity in the spinal cord motoneurons of adult rats, detected with pre-embedding immunogold-silver cytochemistry (A-C) and post-embedding immunogold cytochemistry (D). Immunogold particles indicating RTN4 immunoreactivity could be found in dendritic profiles (Den) and in close apposition to the postsynaptic density (thin arrows in A-C) and the postsynaptic dense bodies (thin arrows in C and D) at both symmetric (thick arrow in A and B) and asymmetric synapses (thick arrow in C and D). Note on the antibody used: Antibody was generated against an RTN4 specific C-terminus 572-amino acid fragment (621-1192). The antibody is further described in PMID: 12577319.. Experimental description: Adult Sprague-Dawley rats were used for the study.

Annotated activities:
1. activity of Rtn4 [electron microscopy, immunodetection assay: PMID 12853107]
   occurs in: postsynapse (part of spinal cord) [PMID 12853107]

Gene products: Rtn4